Organism: Prochlorococcus marinus (strain MIT 9312)

Sub-pathway: riboflavin from 2-hydroxy-3-oxobutyl phosphate and 5-amino-6-(D-ribitylamino)uracil
Step 1 of 2: 6,7-dimethyl-8-ribityllumazine synthase, gene ribH (PMT9312_1735), UniProt Q317Z9, EC 2.5.1.78
  (2S)-2-hydroxy-3-oxobutyl phosphate + 5-amino-6-(D-ribitylamino)uracil = 6,7-dimethyl-8-(1-D-ribityl)lumazine + phosphate + 2 H2O + H(+) [RHEA:26152]
  Function: Catalyzes the formation of 6,7-dimethyl-8-ribityllumazine by condensation of 5-amino-6-(D-ribitylamino)uracil with 3,4-dihydroxy-2-butanone 4-phosphate. This is the penultimate step in the biosynthesis of riboflavin.
  Evidence for the pathway: by sequence model

Pathway: riboflavin biosynthesis (cofactor biosynthesis) in Prochlorococcus marinus (strain MIT 9312).
